iECDH1ME8569_1439: Inorganic Ion Transport and Metabolism
Organism: Escherichia coli DH1
118 reactions and 87 genes.
The model file names no subsystems; reactions are grouped by the subsystem or pathway that their identifiers have in BiGG, VMH, KEGG or MetaCyc, so a group may be only a fragment of its pathway.

reaction | equation | compartment | EC | gene rule | PMID
Aerobactin reductase | 2 Aerobactin + FADH2 -> 2 Aerobactin minus Fe3 + FAD + 2 Fe2+ + 2 H+ | cytosol | - | - | -
Aerobactin secretion (to periplasm) | Aerobactin minus Fe3 [cytosol] + H+ [periplasm] -> Aerobactin minus Fe3 [periplasm] + H+ [cytosol] | several | - | - | -
Iron (Fe+2) transport out via proton antiport (periplasm) | Fe2+ [cytosol] + H+ [periplasm] -> Fe2+ [periplasm] + H+ [cytosol] | several | - | fieF | -
Ferroxidase | 4 Fe2+ + 4 H+ + O2 -> 4 Iron (Fe3+) + 2 H2O | periplasm | 1.16.3.1 | cueO | -
Iron (III) transport via ABC system (periplasm to cytoplasm) | ATP [cytosol] + Iron (Fe3+) [periplasm] + H2O [cytosol] -> ADP [cytosol] + Iron (Fe3+) [cytosol] + H+ [cytosol] + Phosphate [cytosol] | several | 3.6.3.30 | - | -
Iron (II) transport via ABC system (periplasm) | ATP [cytosol] + Fe2+ [periplasm] + H2O [cytosol] -> ADP [cytosol] + Fe2+ [cytosol] + H+ [cytosol] + Phosphate [cytosol] | several | - | feoB | -
Iron (II) transport in via proton symport (periplasm) | Fe2+ [periplasm] + H+ [periplasm] -> Fe2+ [cytosol] + H+ [cytosol] | several | - | mntH | -
Iron (+2) transport in via permease (no H+) | Fe2+ [periplasm] -> Fe2+ [cytosol] | several | - | ygiE | -
Aerobactin reductase | 2 Aerobactin + Reduced FMN -> 2 Aerobactin minus Fe3 + 2 Fe2+ + FMN + 2 H+ | cytosol | - | - | -
Aerobactin reductase | 2 Aerobactin + Reduced riboflavin -> 2 Aerobactin minus Fe3 + 2 Fe2+ + 2 H+ + Riboflavin | cytosol | - | - | -
Aerobactin Fe-loading reaction (spontaneous) | Aerobactin minus Fe3 + Iron (Fe3+) -> Aerobactin | extracellular space | - | none (spontaneous) | -
Calcium (Ca+2) transport out via proton antiport (periplasm) | Calcium [cytosol] + H+ [periplasm] -> Calcium [periplasm] + H+ [cytosol] | several | - | chaA | -
Calcium / sodium antiporter (1:1) | Calcium [cytosol] + Sodium [periplasm] <-> Calcium [periplasm] + Sodium [cytosol] | several | - | yrbG | -
Coprogen(Fe(III)) reductase | 2 Coprogen + FADH2 -> 2 Coprogen unloaded (no Fe(III)) + FAD + 2 Fe2+ + 2 H+ | cytosol | - | - | -
Coprogen unloaded secretion | Coprogen unloaded (no Fe(III)) [cytosol] + H+ [periplasm] -> Coprogen unloaded (no Fe(III)) [periplasm] + H+ [cytosol] | several | - | - | -
Coprogen unloaded secretion (extracellular) | Coprogen unloaded (no Fe(III)) [periplasm] + H+ [periplasm] -> Coprogen unloaded (no Fe(III)) [extracellular space] + H+ [cytosol] | several | - | - | -
Coprogen Fe-loading reaction (spontaneaous) | Coprogen unloaded (no Fe(III)) + Iron (Fe3+) -> Coprogen | extracellular space | - | none (spontaneous) | -
Coprogen(Fe(III)) reductase | 2 Coprogen + Reduced FMN -> 2 Coprogen unloaded (no Fe(III)) + 2 Fe2+ + FMN + 2 H+ | cytosol | - | - | -
Coprogen(Fe(III)) reductase | 2 Coprogen + Reduced riboflavin -> 2 Coprogen unloaded (no Fe(III)) + 2 Fe2+ + 2 H+ + Riboflavin | cytosol | - | - | -
Chloride transport out via proton antiport (2:1) (periplasm) | 2 Chloride [periplasm] + H+ [cytosol] -> 2 Chloride [cytosol] + H+ [periplasm] | several | - | clcA or clcB | -
Copper (Cu +1) ABC transporter (periplasm) | ATP [cytosol] + Cu+ [cytosol] + H2O [cytosol] -> ADP [cytosol] + Cu+ [periplasm] + H+ [cytosol] + Phosphate [cytosol] | several | 3.6.3.54 | copA | -
Cuprous Oxidase (Cu+1) | 4 Cu+ + 4 H+ + O2 -> 4 Copper + 2 H2O | periplasm | 1.16.3 | cueO | -
Copper transport in via permease (no H+) | Copper [periplasm] -> Copper [cytosol] | several | - | ygiE | -
Copper (Cu+2) ABC transporter (periplasm) | ATP [cytosol] + Copper [cytosol] + H2O [cytosol] -> ADP [cytosol] + Copper [periplasm] + H+ [cytosol] + Phosphate [cytosol] | several | 3.6.3.4 | zntA | -
Cyanide sulfurtransferase (periplasmic) | Hydrogen cyanide + Thiosulfate -> H+ + Sulfite + Thiocyanate | periplasm | 2.8.1.1 | pspE | -
Silver transport out via proton antiport | Silver [cytosol] + H+ [extracellular space] -> Silver [extracellular space] + H+ [cytosol] | several | - | cusC and cusF and cusB and cusA | -
Ferroxamine transport via ABC system (periplasm) | ATP [cytosol] + Generic ferrioxamine-Fe-III [periplasm] + H2O [cytosol] -> ADP [cytosol] + Generic ferrioxamine-Fe-III [cytosol] + H+ [cytosol] + Phosphate [cytosol] | several | - | fhuB and fhuC and fhuD | -
Ferroxamine reductase | FADH2 + 2 Generic ferrioxamine-Fe-III -> FAD + 2 Fe2+ + 2 Ferroxamine minus Fe(3) + 2 H+ | cytosol | - | fhuF | -
Ferroxamine (minus Fe3) secretion (to periplasm) | Ferroxamine minus Fe(3) [cytosol] + H+ [periplasm] -> Ferroxamine minus Fe(3) [periplasm] + H+ [cytosol] | several | - | - | -
Ferroxamine (minus Fe3) secretion (to extracellular) | Ferroxamine minus Fe(3) [periplasm] + H+ [periplasm] -> Ferroxamine minus Fe(3) [extracellular space] + H+ [cytosol] | several | - | - | -
Ferroxamine Fe3-loading reaction (spontaneous) | Iron (Fe3+) + Ferroxamine minus Fe(3) -> Generic ferrioxamine-Fe-III | extracellular space | - | none (spontaneous) | -
Ferroxamine reductase | 2 Generic ferrioxamine-Fe-III + Reduced FMN -> 2 Fe2+ + 2 Ferroxamine minus Fe(3) + FMN + 2 H+ | cytosol | - | fhuF | -
Ferroxamine reductase | 2 Generic ferrioxamine-Fe-III + Reduced riboflavin -> 2 Fe2+ + 2 Ferroxamine minus Fe(3) + 2 H+ + Riboflavin | cytosol | - | fhuF | -
FMNH2-dependent monooxygenase | Reduced FMN + Isethionic acid + O2 -> FMN + Glycolaldehyde + H2O + H+ + Sulfite | cytosol | 1.14.14.5 | ssuD | -
FMNH2-dependent monooxygenase (methanesulfonate) | Reduced FMN + Methanesulfonate + O2 -> Formaldehyde + FMN + H2O + H+ + Sulfite | cytosol | 1.14.14.34, 1.14.14.5 | ssuD | -
FMNH2-dependent monooxygenase (ethanesulfonate) | Ethanesulfonate + Reduced FMN + O2 -> Acetaldehyde + FMN + H2O + H+ + Sulfite | cytosol | - | ssuD | -
FMNH2-dependent monooxygenase (butanesulfonate) | Butanesulfonate + Reduced FMN + O2 -> Butanal + FMN + H2O + H+ + Sulfite | cytosol | 1.14.14.5 | ssuD | -
FMNH2-dependent monooxygenase (sulfoacetate) | Reduced FMN + O2 + Sulfoacetate -> FMN + Glyoxylate + H2O + H+ + Sulfite | cytosol | - | ssuD | -
Iron transport from ferric-dicitrate via ABC system (periplasm) | ATP [cytosol] + Fe(III)dicitrate [periplasm] + H2O [cytosol] -> ADP [cytosol] + 2 Citrate [cytosol] + Iron (Fe3+) [cytosol] + H+ [cytosol] + Phosphate [cytosol] | several | - | fecB and fecC and fecD and fecE | -
Ferric 2,3-dihydroxybenzoylserine transport via ABC system (periplasm) | ATP [cytosol] + Ferric 2,3-dihydroxybenzoylserine [periplasm] + H2O [cytosol] -> ADP [cytosol] + Ferric 2,3-dihydroxybenzoylserine [cytosol] + H+ [cytosol] + Phosphate [cytosol] | several | - | fepB and fepC and fepD and fepG | -
Release of Fe(III) from ferric 2,3-dihydroxybenzoylserine | Ferric 2,3-dihydroxybenzoylserine -> 2,3-dihydroxybenzoylserine + Iron (Fe3+) | cytosol | - | - | -
Hydrogen sulfide oxidation | Hydrogen sulfide + 2 O2 -> 2 H+ + Sulfate | cytosol | - | - | -
Mercury (Hg+2) ABC transporter (periplasm) | ATP [cytosol] + H2O [cytosol] + Mercury charged 2 [cytosol] -> ADP [cytosol] + H+ [cytosol] + Mercury charged 2 [periplasm] + Phosphate [cytosol] | several | - | zntA | -
Mercury (Hg+2) transport out via proton antiport (periplasm) | H+ [periplasm] + Mercury charged 2 [cytosol] -> H+ [cytosol] + Mercury charged 2 [periplasm] | several | - | fieF | -
Ferric-dicitrate transport via ABC system (periplasm) | ATP [cytosol] + Fe(III)hydroxamate [periplasm] + H2O [cytosol] -> ADP [cytosol] + Fe(III)hydroxamate [cytosol] + H+ [cytosol] + Phosphate [cytosol] | several | - | fhuB and fhuC and fhuD | -
Fe(III)hydroxamate reductase | FADH2 + 2 Fe(III)hydroxamate -> FAD + 2 Fe2+ + 2 Fe(III)hydoxamate, unloaded + 2 H+ | cytosol | - | - | -
Fe(III)hydroxamate unloaded secretion | Fe(III)hydoxamate, unloaded [cytosol] + H+ [periplasm] -> Fe(III)hydoxamate, unloaded [periplasm] + H+ [cytosol] | several | - | - | -
Fe(III)hydroxamate unloaded secretion (extracellular) | Fe(III)hydoxamate, unloaded [periplasm] + H+ [periplasm] -> Fe(III)hydoxamate, unloaded [extracellular space] + H+ [cytosol] | several | - | - | -
Fe(III) hydroxamate Fe-loading reaction (spontaneaous) | Iron (Fe3+) + Fe(III)hydoxamate, unloaded -> Fe(III)hydroxamate | extracellular space | - | none (spontaneous) | -
Fe(III)hydroxamate reductase | 2 Fe(III)hydroxamate + Reduced FMN -> 2 Fe2+ + 2 Fe(III)hydoxamate, unloaded + FMN + 2 H+ | cytosol | - | - | -
Fe(III)hydroxamate reductase | 2 Fe(III)hydroxamate + Reduced riboflavin -> 2 Fe2+ + 2 Fe(III)hydoxamate, unloaded + 2 H+ + Riboflavin | cytosol | - | - | -
Ferrichrome transport via ABC system (periplasm) | ATP [cytosol] + Ferrichrome [periplasm] + H2O [cytosol] -> ADP [cytosol] + Ferrichrome [cytosol] + H+ [cytosol] + Phosphate [cytosol] | several | 3.6.3.34 | fhuB and fhuC and fhuD | -
Ferrichrome reductase | FADH2 + 2 Ferrichrome -> FAD + 2 Fe2+ + 2 Ferrichrome minus Fe(III) + 2 H+ | cytosol | - | - | -
Ferrichrome (minus Fe) secretion (to periplasm) | Ferrichrome minus Fe(III) [cytosol] + H+ [periplasm] -> Ferrichrome minus Fe(III) [periplasm] + H+ [cytosol] | several | - | - | -
Ferrichrome (minus Fe) secretion (to extracellular) | Ferrichrome minus Fe(III) [periplasm] + H+ [periplasm] -> Ferrichrome minus Fe(III) [extracellular space] + H+ [cytosol] | several | - | - | -
Ferrichrome Fe(III)-loading reaction (spontaneous) | Iron (Fe3+) + Ferrichrome minus Fe(III) -> Ferrichrome | extracellular space | - | none (spontaneous) | -
Ferrichrome reductase | 2 Ferrichrome + Reduced FMN -> 2 Fe2+ + 2 Ferrichrome minus Fe(III) + FMN + 2 H+ | cytosol | - | - | -
Ferrichrome reductase | 2 Ferrichrome + Reduced riboflavin -> 2 Fe2+ + 2 Ferrichrome minus Fe(III) + 2 H+ + Riboflavin | cytosol | - | - | -
Fe-enterobactin transport via ABC system (periplasm) | ATP [cytosol] + Fe-enterobactin [periplasm] + H2O [cytosol] -> ADP [cytosol] + Fe-enterobactin [cytosol] + H+ [cytosol] + Phosphate [cytosol] | several | 3.6.3.34 | fepB and fepC and fepD and fepG | -
Enterochelin Esterase (Fe containing) | Fe-enterobactin + 3 H2O -> 3 2,3-dihydroxybenzoylserine + Iron (Fe3+) + 3 H+ | cytosol | - | fes | -
Fe-enterobactin reduction (Fe(III)-unloading) | FADH2 + 2 Fe-enterobactin -> 2 Enterochelin + FAD + 2 Fe2+ + 2 H+ | cytosol | - | - | -
Enterochelin Esterase | Enterochelin + 3 H2O -> 3 2,3-dihydroxybenzoylserine + 3 H+ | cytosol | 3.1.1 | fes | -
Enterobactin hydrolase | Enterochelin + H2O -> 2-3-dihydroxybenzoylserine trimer | cytosol | - | EcDH1_3042 | -
Fe-enterobactin reduction (Fe(III)-unloading) | 2 Fe-enterobactin + Reduced FMN -> 2 Enterochelin + 2 Fe2+ + FMN + 2 H+ | cytosol | - | - | -
Fe-enterobactin reduction (Fe(III)-unloading) | 2 Fe-enterobactin + Reduced riboflavin -> 2 Enterochelin + 2 Fe2+ + 2 H+ + Riboflavin | cytosol | - | - | -
Enterochelin transport (secretion periplasm) | Enterochelin [periplasm] + H+ [periplasm] -> Enterochelin [extracellular space] + H+ [cytosol] | several | - | tolC | -
Enterobactin Fe(III) binding (spontaneous) | Enterochelin + Iron (Fe3+) -> Fe-enterobactin | extracellular space | - | none (spontaneous) | -
Magnesium (Mg+2) transport in/out via proton antiport (periplasm) | 2 H+ [cytosol] + Magnesium [periplasm] <-> 2 H+ [periplasm] + Magnesium [cytosol] | several | - | - | -
Magnesium (+2) transport in via diffusion | Magnesium [periplasm] -> Magnesium [cytosol] | several | - | corA | -
Nitrious oxide transport (diffusion) | Nitrous oxide [periplasm] <-> Nitrous oxide [cytosol] | several | - | none (spontaneous) | -
Magnesium (Mg+2) ABC transporter (ubtake, periplasm) | ATP [cytosol] + H2O [cytosol] + Magnesium [periplasm] -> ADP [cytosol] + H+ [cytosol] + Magnesium [cytosol] + Phosphate [cytosol] | several | 3.6.3.2 | mgtA | -
Ammonia reversible transport (periplasm) | Ammonium [periplasm] <-> Ammonium [cytosol] | several | - | amtB (can also be spontaneous) | -
Sodium proton antiporter (H:NA is 1.5) (periplasm) | 3 H+ [periplasm] + 2 Sodium [cytosol] -> 3 H+ [cytosol] + 2 Sodium [periplasm] | several | - | nhaB | -
Sodium proton antiporter (H:NA is 2) (periplasm) | 2 H+ [periplasm] + Sodium [cytosol] -> 2 H+ [cytosol] + Sodium [periplasm] | several | - | nhaA | -
Sodium transport out via proton antiport (cytoplasm to periplasm) | H+ [periplasm] + Sodium [cytosol] -> H+ [cytosol] + Sodium [periplasm] | several | - | cmr or chaA | -
NO transport (diffusion) | Nitric oxide [periplasm] <-> Nitric oxide [cytosol] | several | - | none (spontaneous) | -
O2 transport via diffusion (periplasm) | O2 [periplasm] <-> O2 [cytosol] | several | - | none (spontaneous) | -
Phosphate reversible transport via symport (periplasm) | H+ [periplasm] + Phosphate [periplasm] <-> H+ [cytosol] + Phosphate [cytosol] | several | - | pitB or pitA | -
Phosphate transport via ABC system (uptake, periplasm) | ATP [cytosol] + H2O [cytosol] + Phosphate [periplasm] -> ADP [cytosol] + H+ [cytosol] + 2 Phosphate [cytosol] | several | 3.6.3.27 | pstA and pstB and pstC and pstS | -
Molybdate transport via ABC system (periplasm) | ATP [cytosol] + H2O [cytosol] + Molybdate [periplasm] -> ADP [cytosol] + H+ [cytosol] + Molybdate [cytosol] + Phosphate [cytosol] | several | 3.6.3.29 | (modA and modB and modC) or (cysA and cysU and cysW and sbp) or (cysA and cysP and cysU and cysW) | -
Selenate transport via proton symport (periplasm) | 2 H+ [periplasm] + Selenate [periplasm] -> 2 H+ [cytosol] + Selenate [cytosol] | several | - | cysA and cysP and cysU and cysW | -
Selenate reductase | Menaquinol 8 + Selenate -> H2O + Menaquinone 8 + Selenite | cytosol | - | ynfE and ynfF and ynfG and ynfH | -
Selenate glutathione reductase | 4 Reduced glutathione + 2 H+ + Selenite -> Selenodiglutathione + Oxidized glutathione + 3 H2O | cytosol | - | - | -
Selenate glutathione reductase II | Selenodiglutathione + H+ + NADPH -> Glutathiolselenolate + Reduced glutathione + NADP+ | cytosol | - | - | -
Selenate glutathione reductase III | Glutathiolselenolate + NADPH -> Reduced glutathione + NADP+ + Selenide | cytosol | - | - | -
Arsenate reductase | Arsenate + 2 Reduced glutathione -> Arsenite + Oxidized glutathione + H2O | cytosol | 1.20.4.1 | arsC and grxB | -
Selenite transport via proton symport (periplasm) | H+ [periplasm] + Selenite [periplasm] -> H+ [cytosol] + Selenite [cytosol] | several | - | cysA and cysP and cysU and cysW | -
SO2 transport via diffusion (periplasm) | Sulfur dioxide [periplasm] <-> Sulfur dioxide [cytosol] | several | - | none (spontaneous) | -
Sulfate transport in via proton symport (periplasm to cytoplasm) | H+ [periplasm] + Sulfate [periplasm] -> H+ [cytosol] + Sulfate [cytosol] | several | - | ychM | -
Thiosulfate transport via ABC system (periplasm) | ATP [cytosol] + H2O [cytosol] + Thiosulfate [periplasm] -> ADP [cytosol] + H+ [cytosol] + Phosphate [cytosol] + Thiosulfate [cytosol] | several | 3.6.3.25 | (cysA and cysP and cysU and cysW) or (cysA and cysU and cysW and sbp) | -
Tungstate transport via ABC system (periplasm) | ATP [cytosol] + H2O [cytosol] + Tungstate [periplasm] -> ADP [cytosol] + H+ [cytosol] + Phosphate [cytosol] + Tungstate [cytosol] | several | 3.6.3.55 | modA and modB and modC | -
Sulfate transport via ABC system (periplasm) | ATP [cytosol] + H2O [cytosol] + Sulfate [periplasm] -> ADP [cytosol] + H+ [cytosol] + Phosphate [cytosol] + Sulfate [cytosol] | several | 3.6.3.25 | (cysA and cysP and cysU and cysW) or (modA and modB and modC) or (cysA and cysU and cysW and sbp) | -
Salmochelin S4 Fe III binding spontaneous | Iron (Fe3+) + Salmochelin-S4 -> Salmochelin-S4-Fe-III | extracellular space | - | none (spontaneous) | -
Enterochelin transport (secretion periplasm) | Enterochelin [periplasm] + H+ [periplasm] -> Enterochelin [extracellular space] + H+ [cytosol] | several | - | EcDH1_0665 | -
Salmochelin s2 Fe III sequestration | Iron (Fe3+) + Salmochelin-S2 -> Salmochelin-S2-Fe-III | extracellular space | - | none (spontaneous) | -
Salmochelin S4 Fe III transport via ABC system periplasm | ATP [cytosol] + H2O [cytosol] + Salmochelin-S4-Fe-III [periplasm] -> ADP [cytosol] + H+ [cytosol] + Phosphate [cytosol] + Salmochelin-S4-Fe-III [cytosol] | several | - | EcDH1_3034 and EcDH1_3038 and EcDH1_3036 and EcDH1_3037 | -
Salmochelin s2 Fe III transport via ABC system periplasm | ATP [cytosol] + H2O [cytosol] + Salmochelin-S2-Fe-III [periplasm] -> ADP [cytosol] + H+ [cytosol] + Phosphate [cytosol] + Salmochelin-S2-Fe-III [cytosol] | several | - | EcDH1_3034 and EcDH1_3038 and EcDH1_3036 and EcDH1_3037 | -
Cadmium (Cd+2) ABC transporter (periplasm) | ATP [cytosol] + Cadmium [cytosol] + H2O [cytosol] -> ADP [cytosol] + Cadmium [periplasm] + H+ [cytosol] + Phosphate [cytosol] | several | 3.6.3.46, 3.6.3.3 | zntA | -
Cadmium (+2) transport in via permease (no H+) | Cadmium [periplasm] -> Cadmium [cytosol] | several | - | ygiE | -
Cadmium (Cd+2) transport out via proton antiport (periplasm) | Cadmium [cytosol] + H+ [periplasm] -> Cadmium [periplasm] + H+ [cytosol] | several | - | fieF or zitB | -
Cobalt (Co+2) ABC transporter (periplasm) | ATP [cytosol] + Co2+ [cytosol] + H2O [cytosol] -> ADP [cytosol] + Co2+ [periplasm] + H+ [cytosol] + Phosphate [cytosol] | several | - | zntA | -
Cobalt transport in via permease (no H+) | Co2+ [periplasm] -> Co2+ [cytosol] | several | - | ygiE or corA | -
Cobalt (Co+2) transport out via proton antiport (periplasm) | Co2+ [cytosol] + H+ [periplasm] -> Co2+ [periplasm] + H+ [cytosol] | several | - | zitB or fieF | -
Potassium ABC transporter (periplasm) | ATP [cytosol] + H2O [cytosol] + Potassium [periplasm] -> ADP [cytosol] + H+ [cytosol] + Potassium [cytosol] + Phosphate [cytosol] | several | 3.6.3.10, 3.6.3.12 | kdpA and kdpB and kdpC | -
Potassium transport out via proton antiport (periplasm) | H+ [periplasm] + Potassium [cytosol] -> H+ [cytosol] + Potassium [periplasm] | several | - | chaA or cmr or kefB or kefC | -
Potassium transport in via proton symport (periplasm) | H+ [periplasm] + Potassium [periplasm] -> H+ [cytosol] + Potassium [cytosol] | several | - | (sapD and ECDH1ME8569_o0068 and trkH) or kch or (sapD and ECDH1ME8569_o0068 and trkG) or trkD | -
Nickle (Ni+2) ABC transporter (periplasm) | ATP [cytosol] + H2O [cytosol] + Nickel [cytosol] -> ADP [cytosol] + H+ [cytosol] + Nickel [periplasm] + Phosphate [cytosol] | several | 3.6.3.24 | zntA | -
Nickel (+2) transport in via permease (no H+) | Nickel [periplasm] -> Nickel [cytosol] | several | - | corA | -
Nickle (Ni+2) transport out via proton antiport (periplasm) | H+ [periplasm] + Nickel [cytosol] -> H+ [cytosol] + Nickel [periplasm] | several | - | fieF or zitB | -
Nickel transport via ABC system (uptake, periplasm) | ATP [cytosol] + H2O [cytosol] + Nickel [periplasm] -> ADP [cytosol] + H+ [cytosol] + Nickel [cytosol] + Phosphate [cytosol] | several | 3.6.3.24 | (nikA and nikB and nikC and nikD and nikE) or mgtA | -
Nitrite transport in via proton symport, reversible (periplasm) | H+ [periplasm] + Nitrite [periplasm] <-> H+ [cytosol] + Nitrite [cytosol] | several | - | nirC or narK | -
Nitrate transport in via nitrite antiport (periplasm) | Nitrite [cytosol] + Nitrate [periplasm] -> Nitrite [periplasm] + Nitrate [cytosol] | several | - | narK or narU | -
Manganese (Mn+2) transport out via proton antiport (periplasm) | H+ [periplasm] + Manganese [cytosol] -> H+ [cytosol] + Manganese [periplasm] | several | - | fieF or zitB | -
Manganese transport in via permease (no H+) | Manganese [periplasm] -> Manganese [cytosol] | several | - | ygiE | -
Zinc (Zn+2) ABC transporter, efflux (periplasm) | ATP [cytosol] + H2O [cytosol] + Zinc [cytosol] -> ADP [cytosol] + H+ [cytosol] + Phosphate [cytosol] + Zinc [periplasm] | several | 3.6.3.5 | zntA | -
Zinc transport in via permease (no H+) | Zinc [periplasm] -> Zinc [cytosol] | several | - | ygiE | -
Zinc (Zn+2) transport out via proton antiport (periplasm) | H+ [periplasm] + Zinc [cytosol] -> H+ [cytosol] + Zinc [periplasm] | several | - | fieF or zitB | -
Zinc (Zn+2) transport via ABC system (periplasm) | ATP [cytosol] + H2O [cytosol] + Zinc [periplasm] -> ADP [cytosol] + H+ [cytosol] + Phosphate [cytosol] + Zinc [cytosol] | several | 3.6.3.5 | znuA and znuB and znuC | -